nonivamide
Mus musculus, Comparative Toxicogenomics Database, MeSH C040937

Nonivamide results in increased expression of mRNA:
- Cxcl1, Cxcl2, Il6 (PMID 22155782)

Nonivamide affects the expression of mRNA:
- Ddit3 (PMID 21949157)

Nonivamide results in increased expression of protein:
- Igf1 (PMID 17307377)
